# paralemmin-2 and/or A-kinase anchor protein-2
KEGG ortholog K16519
Symbol: PALM2AKAP2

[Functional classification]
- KEGG Orthology (KO) > Not Included in Pathway or Brite > Unclassified: signaling and cellular processes > Signaling proteins

[Genes in model organisms]
- Homo sapiens (human): PALM2AKAP2, PALM, PALMD
- Mus musculus (house mouse): Palmd, Palm, Pakap
- Rattus norvegicus (rat): Palm, Palm2akap2, Palmd
- Danio rerio (zebrafish): zmp:0000000722, palm2akap2, palm1b, palm1a, palmda

[References]
- Gold MG et al. AKAP2 anchors PKA with aquaporin-0 to support ocular lens transparency. EMBO Mol Med 4:15-26 (2012) PMID:22095752
- Gauthier-Campbell C et al. Regulation of dendritic branching and filopodia formation in hippocampal neurons by specific acylated protein motifs. Mol Biol Cell 15:2205-17 (2004) PMID:14978216
